Pathway figure: N-Glycosylation and Inflammation; the Not-So-Sweet Relation
Paper: N-Glycosylation and Inflammation; the Not-So-Sweet Relation. Barbara Radovani, et al. Front Immunol. 2022;13:893365. PMC9272703, F4
Candidate Homo sapiens genes, from OCR of the figure and alias matching: TH, MGAT2, IL22, GPI, ST6GAL1, MGAT5

Caption: Overview of altered N-glycosylation pathways regarding T cells during chronic inflammation. (A) Differentiation of lymphocytes and thus their surface N-glycome is under the direct influence of cytokines and stimulation by antigen presenting cells (APCs). Cytokines control differentiation in favor of proinflammatory T cells (Th1, Th17, Tfh), thereby altering their N-glycome by dysregulating the expression of glycosyltransferases such as MGAT5, ST6GAL1 and FUT8 and abrogating substrate availability for the hexosamine biosynthesis pathway (HBP). The resulting N-glycan changes significantly reduce the binding affinity of inhibitory galectins and Siglecs. (B) Schematic representation of the relevant cytokines responsible for the T cell differentiation. GLUT, glucose transporter; TCR, T cell receptor; Tfh, T follicular helper cell; Th, T helper cell; Treg, T regulatory cell.
